Pathway figure: Glucose-dependent MafA expression involves the hexosamine biosynthetic pathway and O-GlcNAcylation
Paper: Glucose Induces MafA Expression in Pancreatic Beta Cell Lines Via the Hexosamine Biosynthetic Pathway. Nathan L. Vanderford, et al. J Biol Chem. ;282(3):1577-1584. PMC1904346, F7

Caption: Glucose-dependent MafA expression involves the hexosamine biosynthetic pathway and O-GlcNAcylation. Flux through the HBP under high glucose conditions increases UDP-GlcNAc levels. UDP-GlcNAc is the substrate for OGT leading to the O-GlcNAcylation of an unknown protein(s) responsible for MafA up-regulation. DON and azaserine, inhibitors of GFAT, block the glucose-dependent expression of MafA, whereas GlcN treatment in the presence of low glucose stimulates MafA expression. PUGNAc, an inhibitor of O-GlcNAcase, increases MafA expression on low glucose concentrations, whereas siRNA knockdown of OGT decreases MafA expression under high glucose conditions. Flux through the HBP under high glucose or glucosamine conditions also leads to an increase in insulin mRNA levels, probably by a mechanism involving increased MafA expression and MafA binding to the C1 element of the insulin promoter.
